Organism: Homo sapiens

Regulation collected from pathway and interaction resources:
1. NFKB1 (Nuclear factor NF-kappa-B p105 subunit) represses transcription of [this gene product] [TransmiR; PMID 24418602]

Target: hsa-miR-1276
Identifier: MIMAT0005930